# hsa-miR-4796-5p

Organism: Homo sapiens
Source: miRTarBase
Content: experimentally tested microRNA to target interactions; genes are those of the organism named

Repressed targets with strong evidence (6):
- ATM (ATM serine/threonine kinase): Luciferase reporter assay, Western blotting, qRT-PCR, in vitro cullelar assays, GFP reporter assay; PMID 37460775
- BARD1 (BRCA1 associated RING domain 1): Luciferase reporter assay, Western blotting, qRT-PCR, in vitro cullelar assays, GFP reporter assay (site CAGAAUCUUGGUUAAAUAGACAA); PMID 37460775
- BRCC3 (BRCA1/BRCA2-containing complex subunit 3): Luciferase reporter assay, Western blotting, qRT-PCR, in vitro cullelar assays, GFP reporter assay (site CAAACCAGAAACCAAAUAGACAU); PMID 37460775
- PARP11 (poly(ADP-ribose) polymerase family member 11): Luciferase reporter assay, Western blotting, qRT-PCR, in vitro cullelar assays, GFP reporter assay (site AUCCCAGAUUUCCGUUAUAGACC//GGGUGGGGAGAAUGAAUAGACAU); PMID 37460775
- PARP14 (poly(ADP-ribose) polymerase family member 14): Luciferase reporter assay, Western blotting, qRT-PCR, in vitro cullelar assays, GFP reporter assay (site AGAGAAUAACAGUCUUAUAGACA); PMID 37460775
- PARP2 (poly(ADP-ribose) polymerase 2): Luciferase reporter assay, Western blotting, qRT-PCR, in vitro cullelar assays, GFP reporter assay (site UGAUAAUGACAUAGGAUAGACAU//ACAAGAAAAUAAAAUUAUAGACC); PMID 37460775

Weak evidence from HITS-CLIP, PMID 19536157 (1):
RIOX2

Weak evidence from HITS-CLIP, PMID 23313552 (4):
INPP5B, LAMP3, LRRC40, ZBTB7A

Weak evidence from HITS-CLIP, PMID 23824327 (6):
- CCDC149 (coiled-coil domain containing 149)
- EMB (embigin)
- LINC00598 (long independently transcribed non-coding RNA 598)
- PTCHD1 (patched domain containing 1)
- SLC35B4 (solute carrier family 35 member B4)
- SVOP (SV2 related protein)

Weak evidence from HITS-CLIP, PMID 27418678 (3):
COPS7B SCYL3 CACUL1

Weak evidence from HITS-CLIP, PMID 28735896 (1):
CD99L2

Weak evidence from PAR-CLIP, PMID 20371350 (1):
GLO1

Weak evidence from PAR-CLIP, PMID 21572407 (1):
EDA2R

Weak evidence from PAR-CLIP, PMID 22012620 (2):
NOL11 SENP6

Weak evidence from PAR-CLIP, PMID 22100165 (1):
- VNN1 (vanin 1)

Weak evidence from PAR-CLIP, PMID 23446348 (5):
DDX55, DEPTOR, KRT222, ONECUT2, PRKCD

Weak evidence from PAR-CLIP, PMID 23592263 (1):
- FRS2 (fibroblast growth factor receptor substrate 2)

Weak evidence from PAR-CLIP, PMID 26701625 (1):
NFS1
